Monogalactosyldiacylglycerol (1-(9Z,12Z)-octadecadienoyl,2-(9Z)-hexadecenoyl, 18:2(9Z,12Z)/16:1(9Z)) (cpd30378) in ModelSEED biochemistry

Formed in:
- H2O + Digalactosyldiacylglycerol (1-(9Z,12Z)-octadecadienoyl,2-(9Z)-hexadecenoyl, 18:2(9Z,12Z)/16:1(9Z)) <=> Galactose + Monogalactosyldiacylglycerol (1-(9Z,12Z)-octadecadienoyl,2-(9Z)-hexadecenoyl, 18:2(9Z,12Z)/16:1(9Z)) (rxn34905)
- 4 NADPH + O2 + Oxidizedferredoxin + Monogalactosyldiacylglycerol (1-(9Z)-octadecenoyl,2-(9Z)-hexadecenoyl, 18:1(9Z)/16:1(9Z)) <=> 2 H2O + 4 NADP + Reducedferredoxin + Monogalactosyldiacylglycerol (1-(9Z,12Z)-octadecadienoyl,2-(9Z)-hexadecenoyl, 18:2(9Z,12Z)/16:1(9Z)) (rxn34990)